methionine biosynthesis (PW000814)

Organism: Escherichia coli K-12 MG1655
Source: ECMDB

Proteins
5-methyltetrahydropteroyltriglutamate--homocysteine methyltransferase (metE, b3829, P25665); Bifunctional aspartokinase/homoserine dehydrogenase 1 (thrA, b0002, P00561); Bifunctional aspartokinase/homoserine dehydrogenase 2 (metL, b3940, P00562); Cystathionine beta-lyase metC (metC, b3008, P06721); Cystathionine gamma-synthase (metB, b3939, P00935); Homocysteine S-methyltransferase (mmuM, b0261, Q47690); Homoserine O-succinyltransferase (metA, b4013, P07623); Methionine synthase (metH, b4019, P13009); Protein malY (malY, b1622, P23256); Uncharacterized protein YbjE (ybjE, b0874, P75826)

Metabolites
N5-methyl--tetrahydropteroyl tri-L-glutamate; 2-aminoprop-2-enoate; Coenzyme A; Homocysteine; Hydrogen ion; L-Aspartate-semialdehyde; L-Cystathionine; L-Cysteine; L-Homoserine; L-Methionine; N5-methyl--tetrahydropteroyl tri-L-glutamate; NADP; NADPH; O-Succinyl-L-homoserine; Succinic acid; Succinyl-CoA; tetrahydropteroyltri-L-glutamate

Reactions of these enzymes among the pathway's metabolites
1. L-Aspartate-semialdehyde + Hydrogen ion + NADPH => NADP + L-Homoserine; enzyme: Bifunctional aspartokinase/homoserine dehydrogenase 1 (thrA), Bifunctional aspartokinase/homoserine dehydrogenase 2 (metL)
2. L-Homoserine + Succinyl-CoA => Coenzyme A + O-Succinyl-L-homoserine; enzyme: Homoserine O-succinyltransferase (metA)
3. O-succinyl-L-homoserine + L-Cysteine => Succinic acid + Hydrogen Ion + L-Cystathionine; enzyme: Cystathionine gamma-synthase (metB)
4. L-Cystathionine => Hydrogen Ion + Homocysteine + 2-aminoprop-2-enoate; enzyme: Cystathionine beta-lyase metC (metC), Protein malY (malY)
5. Homocysteine + N5-methyl--tetrahydropteroyl tri-L-glutamate => Tetrahydropteroyltri-L-glutamate + L-Methionine; enzyme: Methionine synthase (metH)